butanoyl-CoA dehydrogenase complex (NAD(+), ferredoxin)
Rhea reaction RHEA:46960

Enzyme classification: EC 1.3.1.109, butanoyl-CoA dehydrogenase complex (NAD(+), ferredoxin)
Equation: butanoyl-CoA + 2 reduced [2Fe-2S]-[ferredoxin] + 2 NAD(+) = (2E)-butenoyl-CoA + 2 oxidized [2Fe-2S]-[ferredoxin] + 2 NADH
Left side:
- butanoyl-CoA [butyryl-CoA(4−)]: CHEBI:57371; formula C25H38N7O17P3S, charge -4; SMILES CCCC(=O)SCCNC(=O)CCNC(=O)[C@H](O)C(C)(C)COP(=O)([O-])OP(=O)([O-])OC[C@H]1O[C@@H](n2cnc3c(N)ncnc32)[C@H](O)[C@@H]1OP(=O)([O-])[O-]
- 2 x reduced [2Fe-2S]-[ferredoxin]: GENERIC:10001; reactive part [2Fe-2S](1+) (CHEBI:33738)
- 2 x NAD(+) [NAD(1−)]: CHEBI:57540; formula C21H26N7O14P2, charge -1; SMILES NC(=O)c1ccc[n+]([C@@H]2O[C@H](COP(=O)([O-])OP(=O)([O-])OC[C@H]3O[C@@H](n4cnc5c(N)ncnc54)[C@H](O)[C@@H]3O)[C@@H](O)[C@H]2O)c1
Right side:
- (2E)-butenoyl-CoA [crotonoyl-CoA(4−)]: CHEBI:57332; formula C25H36N7O17P3S, charge -4; SMILES C/C=C/C(=O)SCCNC(=O)CCNC(=O)[C@H](O)C(C)(C)COP(=O)([O-])OP(=O)([O-])OC[C@H]1O[C@@H](n2cnc3c(N)ncnc32)[C@H](O)[C@@H]1OP(=O)([O-])[O-]
- 2 x oxidized [2Fe-2S]-[ferredoxin]: GENERIC:10000; reactive part [2Fe-2S](2+) (CHEBI:33737)
- 2 x NADH [NADH(2−)]: CHEBI:57945; formula C21H27N7O14P2, charge -2; SMILES NC(=O)C1=CN([C@@H]2O[C@H](COP(=O)([O-])OP(=O)([O-])OC[C@H]3O[C@@H](n4cnc5c(N)ncnc54)[C@H](O)[C@@H]3O)[C@@H](O)[C@H]2O)C=CC1
Reaction SMILES (left to right): CCCC(=O)SCCNC(=O)CCNC(=O)[C@H](O)C(C)(C)COP(=O)([O-])OP(=O)([O-])OC[C@H]1O[C@@H](N2C=NC3=C2N=CN=C3N)[C@H](O)[C@@H]1OP(=O)([O-])[O-].S1[Fe]S[Fe+]1.S1[Fe]S[Fe+]1.NC(=O)C1=CC=C[N+]([C@@H]2O[C@H](COP(=O)([O-])OP(=O)([O-])OC[C@H]3O[C@@H](N4C=NC5=C4N=CN=C5N)[C@H](O)[C@@H]3O)[C@@H](O)[C@H]2O)=C1.NC(=O)C1=CC=C[N+]([C@@H]2O[C@H](COP(=O)([O-])OP(=O)([O-])OC[C@H]3O[C@@H](N4C=NC5=C4N=CN=C5N)[C@H](O)[C@@H]3O)[C@@H](O)[C@H]2O)=C1>>C/C=C/C(=O)SCCNC(=O)CCNC(=O)[C@H](O)C(C)(C)COP(=O)([O-])OP(=O)([O-])OC[C@H]1O[C@@H](N2C=NC3=C2N=CN=C3N)[C@H](O)[C@@H]1OP(=O)([O-])[O-].S1[Fe+]S[Fe+]1.S1[Fe+]S[Fe+]1.NC(=O)C1=CN([C@@H]2O[C@H](COP(=O)([O-])OP(=O)([O-])OC[C@H]3O[C@@H](N4C=NC5=C4N=CN=C5N)[C@H](O)[C@@H]3O)[C@@H](O)[C@H]2O)C=CC1.NC(=O)C1=CN([C@@H]2O[C@H](COP(=O)([O-])OP(=O)([O-])OC[C@H]3O[C@@H](N4C=NC5=C4N=CN=C5N)[C@H](O)[C@@H]3O)[C@@H](O)[C@H]2O)C=CC1
Status: approved, chemically balanced.
Cross-references: MetaCyc RXN-12558; KEGG R11675

Literature: PMID:24379410, PMID:17993531, PMID:23772070
